Organism: Ajellomyces capsulatus (strain G186AR / H82 / ATCC MYA-2454 / RMSCC 2432) (Darling's disease fungus) (Histoplasma capsulatum)

Sub-pathway: 5-amino-6-(D-ribitylamino)uracil from GTP
Step 2 of 4: Diaminohydroxyphosphoribosylamino-pyrimidine deaminase, gene HCBG_06115, UniProt C0NSI5, EC 3.5.4.26
  2,5-diamino-6-hydroxy-4-(5-phosphoribosylamino)-pyrimidine + H2O + H(+) = 5-amino-6-(5-phospho-D-ribosylamino)uracil + NH4(+) [RHEA:21868]
  Cofactors: Zn(2+)
  Location: Cytoplasm, cytosol
  Evidence for the pathway: experimental (PMID:24191299)

Pathway: riboflavin biosynthesis (cofactor biosynthesis) in Ajellomyces capsulatus (strain G186AR / H82 / ATCC MYA-2454 / RMSCC 2432) (Darling's disease fungus) (Histoplasma capsulatum).
